7-methyljuglone
Rattus norvegicus, Comparative Toxicogenomics Database, MeSH C517013

Interactions in context:
- 7-methyljuglone analog inhibits the reaction [tert-Butylhydroperoxide results in increased phosphorylation of MAPK1 protein] (PMID 20922651)
- 7-methyljuglone analog inhibits the reaction [tert-Butylhydroperoxide results in increased phosphorylation of MAPK3 protein] (PMID 20922651)
